One subsystem of Bordbar2011_TissueSpecific-Hepatocyte_MetabolicNetwork (BioModels MODEL1111070001), a genome-scale metabolic model of Homo sapiens: 31 reactions and 25 genes (part 2 of 2).

17. Beta oxidation of long chain fatty acid
   Coenzyme A + FAD + H2O + Nicotinamide adenine dinucleotide + Tetradecanoyl-CoA (n-C14:0CoA) -> Acetyl-CoA + Dodecanoyl-CoA (n-C12:0CoA) + FADH2 + H+ + Nicotinamide adenine dinucleotide - reduced  (mitochondrion)
   Genes: ((NM_006111.1 and NM_000016.2 and NM_004092.2 and NM_005327.2) or (NM_006111.1 and NM_001608.2 and NM_004092.2 and NM_001037811.2) or (NM_006111.1 and NM_014049.3 and NM_004092.2 and NM_004493.2) or (NM_001127328.1 and (NM_000182.3 and NM_000183.1)) or (NM_006111.1 and NM_001127328.1 and NM_004092.2 and NM_001037811.2) or (NM_006111.1 and NM_001608.2 and NM_004092.2 and NM_004493.2) or (NM_006111.1 and NM_014049.3 and NM_004092.2 and NM_005327.2) or (NM_001608.2 and (NM_000182.3 and NM_000183.1)) or (NM_014049.3 and (NM_000182.3 and NM_000183.1)) or (NM_006111.1 and NM_000016.2 and NM_004092.2 and NM_004493.2) or (NM_006111.1 and NM_000016.2 and NM_004092.2 and NM_001037811.2) or (NM_006111.1 and NM_001127328.1 and NM_004092.2 and NM_004493.2) or (NM_006111.1 and NM_001127328.1 and NM_004092.2 and NM_005327.2) or (NM_006111.1 and NM_001608.2 and NM_004...

18. Beta oxidation of fatty acid
   Coenzyme A + Dodecanoyl-CoA (n-C12:0CoA) + FAD + H2O + Nicotinamide adenine dinucleotide -> Acetyl-CoA + Decanoyl-CoA (C10:0CoA) + FADH2 + H+ + Nicotinamide adenine dinucleotide - reduced  (mitochondrion)
   Genes: (NM_006111.1 and NM_001608.2 and NM_004092.2 and NM_001037811.2) or (NM_006111.1 and NM_000016.2 and NM_004092.2 and NM_004493.2) or (NM_006111.1 and NM_000016.2 and NM_004092.2 and NM_005327.2) or (NM_006111.1 and NM_001127328.1 and NM_004092.2 and NM_005327.2) or (NM_001608.2 and (NM_000182.3 and NM_000183.1)) or (NM_006111.1 and NM_001608.2 and NM_004092.2 and NM_004493.2) or (NM_006111.1 and NM_001608.2 and NM_004092.2 and NM_005327.2) or (NM_006111.1 and NM_001127328.1 and NM_004092.2 and NM_001037811.2) or (NM_000016.2 and (NM_000182.3 and NM_000183.1)) or (NM_006111.1 and NM_000016.2 and NM_004092.2 and NM_001037811.2) or (NM_006111.1 and NM_001127328.1 and NM_004092.2 and NM_004493.2) or (NM_001127328.1 and (NM_000182.3 and NM_000183.1))

19. Beta oxidation of fatty acid
   Coenzyme A + Decanoyl-CoA (C10:0CoA) + FAD + H2O + Nicotinamide adenine dinucleotide -> Acetyl-CoA + FADH2 + H+ + Nicotinamide adenine dinucleotide - reduced + Octanoyl-CoA (C8:0CoA)  (mitochondrion)
   Genes: (NM_006111.1 and NM_001127328.1 and NM_004092.2 and NM_001037811.2) or (NM_006111.1 and NM_001127328.1 and NM_004092.2 and NM_004493.2) or (NM_001127328.1 and (NM_000182.3 and NM_000183.1)) or (NM_006111.1 and NM_001127328.1 and NM_004092.2 and NM_005327.2) or (NM_006111.1 and NM_001608.2 and NM_004092.2 and NM_005327.2) or (NM_006111.1 and NM_000016.2 and NM_004092.2 and NM_001037811.2) or (NM_006111.1 and NM_001608.2 and NM_004092.2 and NM_001037811.2) or (NM_006111.1 and NM_001608.2 and NM_004092.2 and NM_004493.2) or (NM_006111.1 and NM_000016.2 and NM_004092.2 and NM_004493.2) or (NM_006111.1 and NM_000016.2 and NM_004092.2 and NM_005327.2) or (NM_001608.2 and (NM_000182.3 and NM_000183.1)) or (NM_000016.2 and (NM_000182.3 and NM_000183.1))

20. Beta oxidation of fatty acid
   Coenzyme A + FAD + H2O + Nicotinamide adenine dinucleotide + Octanoyl-CoA (C8:0CoA) -> Acetyl-CoA + FADH2 + H+ + Hexanoyl-CoA (C6:0CoA) + Nicotinamide adenine dinucleotide - reduced  (mitochondrion)
   Genes: (NM_006111.1 and NM_001608.2 and NM_004092.2 and NM_001037811.2) or (NM_006111.1 and NM_000016.2 and NM_004092.2 and NM_004493.2) or (NM_006111.1 and NM_001127328.1 and NM_004092.2 and NM_005327.2) or (NM_006111.1 and NM_001608.2 and NM_004092.2 and NM_004493.2) or (NM_006111.1 and NM_000016.2 and NM_004092.2 and NM_005327.2) or (NM_001608.2 and (NM_000182.3 and NM_000183.1)) or (NM_006111.1 and NM_001608.2 and NM_004092.2 and NM_005327.2) or (NM_006111.1 and NM_000016.2 and NM_004092.2 and NM_001037811.2) or (NM_006111.1 and NM_001127328.1 and NM_004092.2 and NM_001037811.2) or (NM_006111.1 and NM_001127328.1 and NM_004092.2 and NM_004493.2) or (NM_000016.2 and (NM_000182.3 and NM_000183.1)) or (NM_001127328.1 and (NM_000182.3 and NM_000183.1))

21. Beta oxidation of fatty acid
   Coenzyme A + FAD + H2O + Hexanoyl-CoA (C6:0CoA) + Nicotinamide adenine dinucleotide -> Acetyl-CoA + Butanoyl-CoA (C4:0CoA) + FADH2 + H+ + Nicotinamide adenine dinucleotide - reduced  (mitochondrion)
   Genes: ((NM_006111.1 and NM_000017.2 and NM_004092.2 and NM_001037811.2) or (NM_006111.1 and NM_000016.2 and NM_004092.2 and NM_004493.2) or (NM_006111.1 and NM_001127328.1 and NM_004092.2 and NM_005327.2) or (NM_000017.2 and (NM_000182.3 and NM_000183.1)) or (NM_001608.2 and (NM_000182.3 and NM_000183.1)) or (NM_006111.1 and NM_000017.2 and NM_004092.2 and NM_005327.2) or (NM_006111.1 and NM_000016.2 and NM_004092.2 and NM_001037811.2) or (NM_006111.1 and NM_001127328.1 and NM_004092.2 and NM_001037811.2) or (NM_006111.1 and NM_001127328.1 and NM_004092.2 and NM_004493.2) or (NM_006111.1 and NM_001608.2 and NM_004092.2 and NM_004493.2) or (NM_006111.1 and NM_001608.2 and NM_004092.2 and NM_005327.2) or (NM_001127328.1 and (NM_000182.3 and NM_000183.1)) or (NM_006111.1 and NM_000017.2 and NM_004092.2 and NM_004493.2) or (NM_006111.1 and NM_000016.2 and NM_004...

22. Beta oxidation of fatty acid
   Butanoyl-CoA (C4:0CoA) + Coenzyme A + FAD + H2O + Nicotinamide adenine dinucleotide -> 2 Acetyl-CoA + FADH2 + H+ + Nicotinamide adenine dinucleotide - reduced  (mitochondrion)
   Genes: (NM_006111.1 and NM_001127328.1 and NM_004092.2 and NM_001037811.2) or (NM_006111.1 and NM_000017.2 and NM_004092.2 and NM_004493.2) or (NM_000016.2 and (NM_000182.3 and NM_000183.1)) or (NM_000017.2 and (NM_000182.3 and NM_000183.1)) or (NM_006111.1 and NM_000017.2 and NM_004092.2 and NM_005327.2) or (NM_006111.1 and NM_000016.2 and NM_004092.2 and NM_001037811.2) or (NM_006111.1 and NM_001127328.1 and NM_004092.2 and NM_004493.2) or (NM_001127328.1 and (NM_000182.3 and NM_000183.1)) or (NM_006111.1 and NM_000017.2 and NM_004092.2 and NM_001037811.2) or (NM_006111.1 and NM_000016.2 and NM_004092.2 and NM_004493.2) or (NM_006111.1 and NM_000016.2 and NM_004092.2 and NM_005327.2) or (NM_006111.1 and NM_001127328.1 and NM_004092.2 and NM_005327.2)

23. Beta oxidation of fatty acid
   9 Coenzyme A + eicosenoyl-CoA (C20:1CoA, n-9) + 8 FAD + 9 H2O + 9 Nicotinamide adenine dinucleotide -> 10 Acetyl-CoA + 8 FADH2 + 9 H+ + 9 Nicotinamide adenine dinucleotide - reduced  (mitochondrion)
   Genes: ((NM_006111.1 and NM_001033859.1 and NM_001919.2 and NM_004092.2 and NM_001037811.2) or (NM_006111.1 and NM_001033859.1 and NM_001919.2 and NM_004092.2 and NM_004493.2) or (NM_006111.1 and NM_000018.2 and NM_001919.2 and NM_004092.2 and NM_004493.2) or (NM_006111.1 and NM_000018.2 and NM_001919.2 and NM_004092.2 and NM_005327.2) or (NM_000018.2 and NM_001919.2 and (NM_000182.3 and NM_000183.1)) or (NM_006111.1 and NM_014049.3 and NM_001919.2 and NM_004092.2 and NM_005327.2) or (NM_006111.1 and NM_000018.2 and NM_001919.2 and NM_004092.2 and NM_001037811.2) or (NM_001033859.1 and NM_001919.2 and (NM_000182.3 and NM_000183.1)) or (NM_006111.1 and NM_014049.3 and NM_001919.2 and NM_004092.2 and NM_001037811.2) or (NM_006111.1 and NM_014049.3 and NM_001919.2 and NM_004092.2 and NM_004493.2) or (NM_006111.1 and NM_001033859.1 and NM_001919.2 and NM_004092.2 and N...

24. Beta oxidation of fatty acid
   9 Coenzyme A + eicosatrienoyl-CoA (C20:3CoA, n-6) + 6 FAD + 9 H2O + 9 Nicotinamide adenine dinucleotide -> 10 Acetyl-CoA + 6 FADH2 + 9 H+ + 9 Nicotinamide adenine dinucleotide - reduced  (mitochondrion)
   Genes: ((NM_006111.1 and NM_014049.3 and NM_001359.1 and NM_001919.2 and NM_004092.2 and NM_004493.2) or (NM_006111.1 and NM_001033859.1 and NM_001359.1 and NM_001919.2 and NM_004092.2 and NM_001037811.2) or (NM_006111.1 and NM_001033859.1 and NM_001359.1 and NM_001919.2 and NM_004092.2 and NM_004493.2) or (NM_006111.1 and NM_000018.2 and NM_001359.1 and NM_001919.2 and NM_004092.2 and NM_001037811.2) or (NM_014049.3 and NM_001359.1 and NM_001919.2 and (NM_000182.3 and NM_000183.1)) or (NM_006111.1 and NM_000018.2 and NM_001359.1 and NM_001919.2 and NM_004092.2 and NM_004493.2) or (NM_006111.1 and NM_014049.3 and NM_001359.1 and NM_001919.2 and NM_004092.2 and NM_001037811.2) or (NM_006111.1 and NM_014049.3 and NM_001359.1 and NM_001919.2 and NM_004092.2 and NM_005327.2) or (NM_006111.1 and NM_001033859.1 and NM_001359.1 and NM_001919.2 and NM_004092.2 and NM_005327.2) ...

25. Beta oxidation of fatty acid
   9 Coenzyme A + eicosatrienoyl-CoA (C20:3CoA, n-9) + 6 FAD + 9 H2O + 9 Nicotinamide adenine dinucleotide -> 10 Acetyl-CoA + 6 FADH2 + 9 H+ + 9 Nicotinamide adenine dinucleotide - reduced  (mitochondrion)
   Genes: ((NM_006111.1 and NM_014049.3 and NM_001359.1 and NM_001919.2 and NM_004092.2 and NM_001037811.2) or (NM_006111.1 and NM_001033859.1 and NM_001359.1 and NM_001919.2 and NM_004092.2 and NM_001037811.2) or (NM_006111.1 and NM_000018.2 and NM_001359.1 and NM_001919.2 and NM_004092.2 and NM_001037811.2) or (NM_014049.3 and NM_001359.1 and NM_001919.2 and (NM_000182.3 and NM_000183.1)) or (NM_000018.2 and NM_001359.1 and NM_001919.2 and (NM_000182.3 and NM_000183.1)) or (NM_006111.1 and NM_014049.3 and NM_001359.1 and NM_001919.2 and NM_004092.2 and NM_004493.2) or (NM_006111.1 and NM_014049.3 and NM_001359.1 and NM_001919.2 and NM_004092.2 and NM_005327.2) or (NM_006111.1 and NM_001033859.1 and NM_001359.1 and NM_001919.2 and NM_004092.2 and NM_004493.2) or (NM_006111.1 and NM_001033859.1 and NM_001359.1 and NM_001919.2 and NM_004092.2 and NM_005327.2) or (NM_0061...

26. Beta oxidation of fatty acid
   9 Coenzyme A + eicosatetraenoyl-CoA (C20:4CoA, n-6) + 5 FAD + 9 H2O + 9 Nicotinamide adenine dinucleotide -> 10 Acetyl-CoA + 5 FADH2 + 9 H+ + 9 Nicotinamide adenine dinucleotide - reduced  (mitochondrion)
   Genes: ((NM_006111.1 and NM_014049.3 and NM_001359.1 and NM_001919.2 and NM_004092.2 and NM_005327.2) or (NM_006111.1 and NM_001033859.1 and NM_001359.1 and NM_001919.2 and NM_004092.2 and NM_005327.2) or (NM_006111.1 and NM_000018.2 and NM_001359.1 and NM_001919.2 and NM_004092.2 and NM_005327.2) or (NM_001033859.1 and NM_001359.1 and NM_001919.2 and (NM_000182.3 and NM_000183.1)) or (NM_000018.2 and NM_001359.1 and NM_001919.2 and (NM_000182.3 and NM_000183.1)) or (NM_006111.1 and NM_014049.3 and NM_001359.1 and NM_001919.2 and NM_004092.2 and NM_001037811.2) or (NM_006111.1 and NM_014049.3 and NM_001359.1 and NM_001919.2 and NM_004092.2 and NM_004493.2) or (NM_006111.1 and NM_001033859.1 and NM_001359.1 and NM_001919.2 and NM_004092.2 and NM_001037811.2) or (NM_006111.1 and NM_001033859.1 and NM_001359.1 and NM_001919.2 and NM_004092.2 and NM_004493.2) or (NM_0061...

27. Beta oxidation of fatty acid
   9 Coenzyme A + eicosapentaenoyl-CoA (C20:5CoA, n-3) + 4 FAD + 9 H2O + 9 Nicotinamide adenine dinucleotide -> 10 Acetyl-CoA + 4 FADH2 + 9 H+ + 9 Nicotinamide adenine dinucleotide - reduced  (mitochondrion)
   Genes: ((NM_006111.1 and NM_014049.3 and NM_001359.1 and NM_001919.2 and NM_004092.2 and NM_005327.2) or (NM_006111.1 and NM_001033859.1 and NM_001359.1 and NM_001919.2 and NM_004092.2 and NM_001037811.2) or (NM_006111.1 and NM_001033859.1 and NM_001359.1 and NM_001919.2 and NM_004092.2 and NM_004493.2) or (NM_006111.1 and NM_001033859.1 and NM_001359.1 and NM_001919.2 and NM_004092.2 and NM_005327.2) or (NM_006111.1 and NM_000018.2 and NM_001359.1 and NM_001919.2 and NM_004092.2 and NM_004493.2) or (NM_006111.1 and NM_000018.2 and NM_001359.1 and NM_001919.2 and NM_004092.2 and NM_005327.2) or (NM_014049.3 and NM_001359.1 and NM_001919.2 and (NM_000182.3 and NM_000183.1)) or (NM_000018.2 and NM_001359.1 and NM_001919.2 and (NM_000182.3 and NM_000183.1)) or (NM_006111.1 and NM_014049.3 and NM_001359.1 and NM_001919.2 and NM_004092.2 and NM_001037811.2) or (NM_006111....

28. Beta oxidation of fatty acid
   10 Coenzyme A + 6 FAD + 10 H2O + 10 Nicotinamide adenine dinucleotide + ocosatetraenoyl-CoA (C22:4CoA, n-6) -> 11 Acetyl-CoA + 6 FADH2 + 10 H+ + 10 Nicotinamide adenine dinucleotide - reduced  (mitochondrion)
   Genes: (NM_006111.1 and NM_001033859.1 and NM_001359.1 and NM_001919.2 and NM_004092.2 and NM_004493.2) or (NM_006111.1 and NM_001033859.1 and NM_001359.1 and NM_001919.2 and NM_004092.2 and NM_005327.2) or (NM_006111.1 and NM_000018.2 and NM_001359.1 and NM_001919.2 and NM_004092.2 and NM_001037811.2) or (NM_006111.1 and NM_000018.2 and NM_001359.1 and NM_001919.2 and NM_004092.2 and NM_004493.2) or (NM_001033859.1 and NM_001359.1 and NM_001919.2 and (NM_000182.3 and NM_000183.1)) or (NM_000018.2 and NM_001359.1 and NM_001919.2 and (NM_000182.3 and NM_000183.1)) or (NM_006111.1 and NM_001033859.1 and NM_001359.1 and NM_001919.2 and NM_004092.2 and NM_001037811.2) or (NM_006111.1 and NM_000018.2 and NM_001359.1 and NM_001919.2 and NM_004092.2 and NM_005327.2)

29. Beta oxidation of fatty acid
   10 Coenzyme A + docosapentaenoyl-CoA (C22:5CoA, n-3) + 5 FAD + 10 H2O + 10 Nicotinamide adenine dinucleotide -> 11 Acetyl-CoA + 5 FADH2 + 10 H+ + 10 Nicotinamide adenine dinucleotide - reduced  (mitochondrion)
   Genes: (NM_006111.1 and NM_001033859.1 and NM_001359.1 and NM_001919.2 and NM_004092.2 and NM_004493.2) or (NM_006111.1 and NM_001033859.1 and NM_001359.1 and NM_001919.2 and NM_004092.2 and NM_005327.2) or (NM_006111.1 and NM_000018.2 and NM_001359.1 and NM_001919.2 and NM_004092.2 and NM_001037811.2) or (NM_006111.1 and NM_000018.2 and NM_001359.1 and NM_001919.2 and NM_004092.2 and NM_004493.2) or (NM_006111.1 and NM_000018.2 and NM_001359.1 and NM_001919.2 and NM_004092.2 and NM_005327.2) or (NM_000018.2 and NM_001359.1 and NM_001919.2 and (NM_000182.3 and NM_000183.1)) or (NM_006111.1 and NM_001033859.1 and NM_001359.1 and NM_001919.2 and NM_004092.2 and NM_001037811.2) or (NM_001033859.1 and NM_001359.1 and NM_001919.2 and (NM_000182.3 and NM_000183.1))

30. Beta oxidation of fatty acid
   10 Coenzyme A + docosapentaenoyl-CoA (C22:5CoA, n-6) + 5 FAD + 10 H2O + 10 Nicotinamide adenine dinucleotide -> 11 Acetyl-CoA + 5 FADH2 + 10 H+ + 10 Nicotinamide adenine dinucleotide - reduced  (mitochondrion)
   Genes: (NM_006111.1 and NM_001033859.1 and NM_001359.1 and NM_001919.2 and NM_004092.2 and NM_001037811.2) or (NM_006111.1 and NM_000018.2 and NM_001359.1 and NM_001919.2 and NM_004092.2 and NM_001037811.2) or (NM_006111.1 and NM_000018.2 and NM_001359.1 and NM_001919.2 and NM_004092.2 and NM_004493.2) or (NM_006111.1 and NM_000018.2 and NM_001359.1 and NM_001919.2 and NM_004092.2 and NM_005327.2) or (NM_000018.2 and NM_001359.1 and NM_001919.2 and (NM_000182.3 and NM_000183.1)) or (NM_006111.1 and NM_001033859.1 and NM_001359.1 and NM_001919.2 and NM_004092.2 and NM_004493.2) or (NM_006111.1 and NM_001033859.1 and NM_001359.1 and NM_001919.2 and NM_004092.2 and NM_005327.2) or (NM_001033859.1 and NM_001359.1 and NM_001919.2 and (NM_000182.3 and NM_000183.1))

31. Beta oxidation of fatty acid
   10 Coenzyme A + docosahexaenoyl-CoA (C22:6CoA, n-3) + 4 FAD + 10 H2O + 10 Nicotinamide adenine dinucleotide -> 11 Acetyl-CoA + 4 FADH2 + 10 H+ + 10 Nicotinamide adenine dinucleotide - reduced  (mitochondrion)
   Genes: (NM_006111.1 and NM_001033859.1 and NM_001359.1 and NM_001919.2 and NM_004092.2 and NM_001037811.2) or (NM_006111.1 and NM_001033859.1 and NM_001359.1 and NM_001919.2 and NM_004092.2 and NM_004493.2) or (NM_006111.1 and NM_001033859.1 and NM_001359.1 and NM_001919.2 and NM_004092.2 and NM_005327.2) or (NM_006111.1 and NM_000018.2 and NM_001359.1 and NM_001919.2 and NM_004092.2 and NM_004493.2) or (NM_006111.1 and NM_000018.2 and NM_001359.1 and NM_001919.2 and NM_004092.2 and NM_005327.2) or (NM_001033859.1 and NM_001359.1 and NM_001919.2 and (NM_000182.3 and NM_000183.1)) or (NM_006111.1 and NM_000018.2 and NM_001359.1 and NM_001919.2 and NM_004092.2 and NM_001037811.2) or (NM_000018.2 and NM_001359.1 and NM_001919.2 and (NM_000182.3 and NM_000183.1))

Subsystem: Fatty acid oxidation